Larocque2014 - Clostridium metabolic network reconstruction (BioModels MODEL1407050000): secondary transporters
Organism: Clostridioides difficile 630
38 reactions.

reaction | equation | compartment | EC | gene rule | PMID
Trans_adman2: alpha-D-mannose Transport | H+ [extracellular] + alpha-D-mannose [extracellular] → H+ [cytosol] + alpha-D-mannose [cytosol] | several | - | - | -
Trans_glcAD: alpha-D-glucose Transport | alpha-D-glucose [extracellular] + H+ [extracellular] → H+ [cytosol] + alpha-D-glucose [cytosol] | several | - | - | -
Trans_uri: uridine transport | H+ [extracellular] + uridine [extracellular] → H+ [cytosol] + uridine [cytosol] | several | - | - | -
Trans_ura: uracil transport | H+ [extracellular] + uracil [extracellular] → H+ [cytosol] + uracil [cytosol] | several | - | - | -
Trans_h3: sodium ion:proton antiporter | H+ [cytosol] + Na+ [extracellular] ⇌ H+ [extracellular] + Na+ [cytosol] | several | - | - | -
Trans_ca2: Calcium:Sodium antiport | Na+ [cytosol] + Ca2+ [extracellular] → Na+ [extracellular] + Ca2+ [cytosol] | several | - | - | -
Trans_xyld2: D-xylose Transport | H+ [extracellular] + D-xylose [extracellular] → H+ [cytosol] + D-xylose [cytosol] | several | - | - | -
Trans_ac: Acetate Transport | H+ [cytosol] + acetate [cytosol] ⇌ H+ [extracellular] + acetate [extracellular] | several | - | - | -
Trans_glcn: gluconate permease | H+ [extracellular] + D-gluconate [extracellular] → H+ [cytosol] + D-gluconate [cytosol] | several | - | - | -
Trans_pi: sodium-dependent phosphate transporter | phosphate [extracellular] + Na+ [extracellular] → phosphate [cytosol] + Na+ [cytosol] | several | - | - | -
Trans_dad: deoxyadenosine transport | H+ [extracellular] + deoxyadenosine [extracellular] → H+ [cytosol] + deoxyadenosine [cytosol] | several | - | - | -
Trans_dcyt: deoxycytidine transport | H+ [extracellular] + deoxycytidine [extracellular] → H+ [cytosol] + deoxycytidine [cytosol] | several | - | - | -
Trans_celb2: cellobiose import | H+ [extracellular] + cellobiose [extracellular] → H+ [cytosol] + cellobiose [cytosol] | several | - | - | -
Trans_thymd: thymidine transport | H+ [extracellular] + thymidine [extracellular] → H+ [cytosol] + thymidine [cytosol] | several | - | - | -
Trans_malS: (S)-malate transport | H+ [cytosol] + (S)-malate [extracellular] → H+ [extracellular] + (S)-malate [cytosol] | several | - | - | -
Trans_ribflv: riboflavin transport | H+ [extracellular] + riboflavin [extracellular] ⇌ H+ [cytosol] + riboflavin [cytosol] | several | - | - | -
Trans_hxan: hypoxanthine transport | H+ [extracellular] + hypoxanthine [extracellular] → H+ [cytosol] + hypoxanthine [cytosol] | several | - | - | -
Trans_2dh3dg: 2-keto-3-deoxygluconate permease | H+ [extracellular] + 2-dehydro-3-deoxy-D-gluconate [extracellular] → H+ [cytosol] + 2-dehydro-3-deoxy-D-gluconate [cytosol] | several | - | - | -
Trans_sor: D-sorbitol import | H+ [extracellular] + D-sorbitol [extracellular] → H+ [cytosol] + D-sorbitol [cytosol] | several | - | - | -
Trans_malt2: maltose import | H+ [extracellular] + maltose [extracellular] → H+ [cytosol] + maltose [cytosol] | several | - | - | -
Trans_k2: potassium ion uptake | H+ [extracellular] + K+ [extracellular] → H+ [cytosol] + K+ [cytosol] | several | - | - | -
Trans_csn: cytosine:H+ cotransport | H+ [extracellular] + cytosine [extracellular] → H+ [cytosol] + cytosine [cytosol] | several | - | - | -
Trans_sucr2: sucrose import | H+ [extracellular] + sucrose [extracellular] → H+ [cytosol] + sucrose [cytosol] | several | - | - | -
Trans_ins: inosine transport | H+ [extracellular] + inosine [extracellular] → H+ [cytosol] + inosine [cytosol] | several | - | - | -
Trans_4abg: aminobenzoyl-glutamate transport | H+ [extracellular] + 4-aminobenzoate-glutamate [extracellular] → H+ [cytosol] + 4-aminobenzoate-glutamate [cytosol] | several | - | - | -
Trans_arab: L-arabinose import | H+ [extracellular] + L-arabinose [extracellular] → H+ [cytosol] + L-arabinose [cytosol] | several | - | - | -
Trans_acnam: Transport of N-acetylneuraminate | H+ [extracellular] + N-acetylneuraminate [extracellular] → H+ [cytosol] + N-acetylneuraminate [cytosol] | several | - | - | -
Trans_xan: xanthine permease | H+ [extracellular] + xanthine [extracellular] → H+ [cytosol] + xanthine [cytosol] | several | - | - | -
Trans_gal: beta-D-galactose import | H+ [extracellular] + beta-D-galactose [extracellular] → H+ [cytosol] + beta-D-galactose [cytosol] | several | - | - | -
Trans_so: sodium:sulfite symporter | Na+ [extracellular] + sulfite [extracellular] → Na+ [cytosol] + sulfite [cytosol] | several | - | - | -
Trans_xan2: xanthine:uracil cotransport | uracil [extracellular] + xanthine [extracellular] → uracil [cytosol] + xanthine [cytosol] | several | - | - | -
Trans_alaL: sodium ion:alanine symporter | Na+ [extracellular] + L-alanine [extracellular] → Na+ [cytosol] + L-alanine [cytosol] | several | - | - | -
Trans_adn: adenosine transport | H+ [extracellular] + adenosine [extracellular] → H+ [cytosol] + adenosine [cytosol] | several | - | - | -
Trans_glc2: beta-D-glucose import | H+ [extracellular] + beta-D-glucose [extracellular] → H+ [cytosol] + beta-D-glucose [cytosol] | several | - | - | -
Trans_h2: sodium:H+ symporter | H+ [extracellular] + Na+ [extracellular] → H+ [cytosol] + Na+ [cytosol] | several | - | - | -
Trans_gluL2: glutamate:sodium cotransport | 2 Na+ [extracellular] + L-glutamate [extracellular] → L-glutamate [cytosol] + 2 Na+ [cytosol] | several | - | - | -
Trans_chor: chorismate transport | H+ [extracellular] + chorismate [extracellular] ⇌ H+ [cytosol] + chorismate [cytosol] | several | - | - | -
Trans_aspL: proton/sodium ion:glutamate/aspartate symporter | Na+ [extracellular] + L-aspartate [extracellular] → Na+ [cytosol] + L-aspartate [cytosol] | several | - | - | -